D-phenylalanine:2-oxoglutarate aminotransferase
KEGG reaction R01582

[Equation]
D-Phenylalanine + 2-Oxoglutarate <=> Phenylpyruvate + D-Glutamate

[Compounds]
2-Oxoglutarate (C00026, C5H6O5)
Phenylpyruvate (C00166, C9H8O3)
D-Glutamate (C00217, C5H9NO4)
D-Phenylalanine (C02265, C9H11NO2)

[Substrate-product pairs]
2-Oxoglutarate / D-Glutamate (RC00006)
Phenylpyruvate / D-Phenylalanine (RC00006)

[Pathways]
Phenylalanine metabolism (map00360)
D-Amino acid metabolism (map00470)
Metabolic pathways (map01100)

[Enzymes]
D-amino-acid transaminase (EC 2.6.1.21)

[Orthologs]
D-alanine transaminase (dat, K00824)
